A biochemical reaction

Equation
S-Adenosyl-L-methionine + 7-Methylxanthine <=> S-Adenosyl-L-homocysteine + Theobromine

Compounds
  S-Adenosyl-L-methionine (C00019, C15H22N6O5S)
  S-Adenosyl-L-homocysteine (C00021, C14H20N6O5S)
  Theobromine (C07480, C7H8N4O2)
  7-Methylxanthine (C16353, C6H6N4O2)

Substrate-product pairs
  S-Adenosyl-L-methionine / S-Adenosyl-L-homocysteine (RC00003)
  Theobromine / 7-Methylxanthine (RC00334)

Pathways
  Caffeine metabolism (map00232)
  Metabolic pathways (map01100)
  Biosynthesis of secondary metabolites (map01110)
  Microbial metabolism in diverse environments (map01120)

Name of this reaction: S-adenosyl-L-methionine:7-methylxanthine N3-methyltransferase
KEGG reaction R07919

Enzymes
  theobromine synthase (EC 2.1.1.159)
  caffeine synthase (EC 2.1.1.160)

Orthologs
  theobromine synthase (MXMT, K12730)
  caffeine synthase (DXMT, K12731)

Cross-references
  RHEA: 24607
